Organism: Homo sapiens
Source: PhosphoSitePlus regulatory sites

Modified sites with a known effect (1):
- T286 phosphorylation: VLIEILCtRTNQEIR | domain Annexin | function: molecular association, regulation; intracellular localization | protein binding: ITGB4 (induced) | PMID 23651924; 26918348

Protein: ANXA7 (annexin A7)
Protein type: Calcium-binding; Lipid-binding; Motility/polarity/chemotaxis
UniProt: P20073
